Reaction: H2O + Angiotensin III <-> Arg-Val-Tyr + Ile-His-Pro-Phe (SABIO-RK)
MetaNetX Reaction: MNXR172342

Mus musculus: meprin A (EC 3.4.24.18).
  - Angiotensin III + H2O => Ile-His-Pro-Phe + Arg-Val-Tyr; rate law Michaelis-Menten; pH 8.7; Km(Angiotensin III) 0.000477 M, kcat/Km(Angiotensin III) 200 M^-1 s^-1, kcat 0.1 s^-1, concentration(unknown compound) 1.6e-08 M
Also curated for: Mus musculus EC 3.4.24.18 meprin A (PMID 1883833).